Pathway figure: Genetic variant rs2494938 of LRFN2 gene is associated with non-small cell lung cancer risk in North-Indian population
Paper: Genetic variant rs2494938 of LRFN2 gene is associated with non-small cell lung cancer risk in North-Indian population. Gh. Rasool Bhat, et al. 3 Biotech. 2020 Sep;10(9):410. PMC7455639, F1
Possible Homo sapiens genes, matched automatically to the figure's text: LRFN2, DLG3, DLG4, APC

Caption: demonstrating the interaction of LRFN1, DLG1, DLG3 and DLG3 with NMDA. Interaction of DLG1 and DLG4 is attributed to clustering of receptors and associated pathways. DLG3 helps in clustering of NMDA receptors at excitatory synapse. LRFN2 interacts with the NMDA and the LRFN2-NMDA receptor pathway is critical for the susceptibility of cell towards oncogenesis. Aberrant methylation patters in NMDA receptor pathways can lead to NSCLC
